RPL41A (SGD:S000002343)
GO-CAM causal activity model. Organism: Saccharomyces cerevisiae S288C.

Annotated activities:
- RPL41A acts in cytoplasmic translation [direct assay: PMID 18782943]
- RPL41A has structural constituent of ribosome [direct assay: PMID 18782943]
Other statements:
- RPL41A (part of cytosolic large ribosomal subunit) [direct assay: PMID 18782943]